Relations of Saccharomyces cerevisiae FBP1 in KEGG, through Pathway Commons
Pathway Commons derived these pairs by rule from the database's reactions. Any PMIDs belong to those reactions, and may not test the pair.

FBP1 catalyses a step that follows the step catalysed by DIA4; FRS2; MSR1.